Forkhead box protein K2 (gene FOXK2, UniProt Q01167, HMDBP08725, locus 17q25); also called Cellular transcription factor ILF-1, FOXK1, Interleukin enhancer-binding factor 1

Organism: Homo sapiens
Location: Nucleus (Probable)
General function: Involved in sequence-specific DNA binding transcription factor activity
Specific function: Recognizes the core sequence 5'-TAAACA-3'. Binds to NFAT-like motifs (purine-rich) in the IL2 promoter. Also binds to HIV-1 long terminal repeat. May be involved in both positive and negative regulation of important viral and cellular promoter elements
Domains: FHA (PF00498), Fork_head (PF00250)

Associated metabolites
Magnesium

Gene Ontology
Component: nucleus; intracellular membrane-bounded organelle; membrane-bounded organelle; organelle
Function: sequence-specific dna binding; binding; sequence-specific dna binding transcription factor activity; nucleic acid binding; dna binding
Process: regulation of transcription; regulation of macromolecule metabolic process; regulation of gene expression; regulation of metabolic process; regulation of transcription, dna-dependent; biological regulation; regulation of biological process

References
PMID 18669648, PMID 18187866, PMID 19413330, PMID 17525332, PMID 16964243, PMID 16625196, PMID 18220336, PMID 1909027, PMID 1339390, PMID 12402362, PMID 16624804